Hydrogen Peroxide (part 18 of 23)
Homo sapiens, Comparative Toxicogenomics Database, MeSH D006861

- SIRT1 protein promotes the reaction [N-(oxo-5,6-dihydrophenanthridin-2-yl)-N,N-dimethylacetamide hydrochloride inhibits the reaction [Hydrogen Peroxide results in increased negative regulation of endothelial tube morphogenesis]], in Endothelial Progenitor Cells, Cells, Cultured (PMID 30139380)
- Hydrogen Peroxide results in increased negative regulation of erythrocyte differentiation, in K562 Cells (PMID 34581912)
- Hydrogen Peroxide results in increased negative regulation of G2/M transition of mitotic cell cycle, in Epithelium, Corneal, Cell Line (PMID 38202631)
- lycium barbarum polysaccharide inhibits the reaction [Hydrogen Peroxide results in increased negative regulation of G2/M transition of mitotic cell cycle], in Epithelium, Corneal, Cell Line (PMID 38202631)
- kukoamine B inhibits the reaction [Hydrogen Peroxide results in increased negative regulation of glutathione peroxidase activity], in Neurons, Cell Line, Tumor (PMID 26164594)
- 2-(1-(3-dimethylaminopropyl)-5-methoxyindol-3-yl)-3-(1H-indol-3-yl)maleimide inhibits the reaction [Hydrogen Peroxide results in increased negative regulation of lysosome organization], in Neural Stem Cells, Cell Line, Tumor, Lysosomes (PMID 30229906)
- 2-(1-(3-dimethylaminopropyl)-5-methoxyindol-3-yl)-3-(1H-indol-3-yl)maleimide inhibits the reaction [[Hydrogen Peroxide results in increased negative regulation of lysosome organization] which results in increased negative regulation of sequestering of zinc ion], in Neural Stem Cells, Cell Line, Tumor, Lysosomes (PMID 30229906)
- 2-aminoethoxydiphenyl borate inhibits the reaction [Hydrogen Peroxide results in increased negative regulation of lysosome organization], in Neural Stem Cells, Cell Line, Tumor, Lysosomes (PMID 30229906)
- 2-aminoethoxydiphenyl borate inhibits the reaction [[Hydrogen Peroxide results in increased negative regulation of lysosome organization] which results in increased negative regulation of sequestering of zinc ion], in Neural Stem Cells, Cell Line, Tumor, Lysosomes (PMID 30229906)
- acetovanillone inhibits the reaction [Hydrogen Peroxide results in increased negative regulation of lysosome organization], in Neural Stem Cells, Cell Line, Tumor, Lysosomes (PMID 30229906)
- acetovanillone inhibits the reaction [[Hydrogen Peroxide results in increased negative regulation of lysosome organization] which results in increased negative regulation of sequestering of zinc ion], in Neural Stem Cells, Cell Line, Tumor, Lysosomes (PMID 30229906)
- Hydrogen Peroxide results in increased negative regulation of lysosome organization, in Neural Stem Cells, Cell Line, Tumor, Lysosomes (PMID 30229906)
- [Hydrogen Peroxide results in increased negative regulation of lysosome organization] which results in increased negative regulation of protein localization to lysosome, in Neural Stem Cells, Cell Line, Tumor, Lysosomes (PMID 30229906)
- [[Hydrogen Peroxide results in increased negative regulation of lysosome organization] which results in increased negative regulation of protein localization to lysosome] which affects the localization of CTSB protein, in Neural Stem Cells, Cell Line, Tumor, Lysosomes (PMID 30229906)
- [Hydrogen Peroxide results in increased negative regulation of lysosome organization] which results in increased negative regulation of sequestering of zinc ion, in Neural Stem Cells, Cell Line, Tumor, Lysosomes (PMID 30229906)
- N-(oxo-5,6-dihydrophenanthridin-2-yl)-N,N-dimethylacetamide hydrochloride inhibits the reaction [Hydrogen Peroxide results in increased negative regulation of lysosome organization], in Neural Stem Cells, Cell Line, Tumor, Lysosomes (PMID 30229906)
- N-(oxo-5,6-dihydrophenanthridin-2-yl)-N,N-dimethylacetamide hydrochloride inhibits the reaction [[Hydrogen Peroxide results in increased negative regulation of lysosome organization] which results in increased negative regulation of sequestering of zinc ion], in Neural Stem Cells, Cell Line, Tumor, Lysosomes (PMID 30229906)
- setanaxib inhibits the reaction [Hydrogen Peroxide results in increased negative regulation of lysosome organization], in Neural Stem Cells, Cell Line, Tumor, Lysosomes (PMID 30229906)
- setanaxib inhibits the reaction [[Hydrogen Peroxide results in increased negative regulation of lysosome organization] which results in increased negative regulation of sequestering of zinc ion], in Neural Stem Cells, Cell Line, Tumor, Lysosomes (PMID 30229906)
- Acetylcysteine inhibits the reaction [XBP1 protein inhibits the reaction [Hydrogen Peroxide results in increased negative regulation of mitochondrial membrane potential]], in Cell Line, Tumor (PMID 21138464)
- Hydrogen Peroxide results in increased negative regulation of mitochondrial membrane potential, in Cell Line, Tumor (PMID 21138464)
- XBP1 protein inhibits the reaction [Hydrogen Peroxide results in increased negative regulation of mitochondrial membrane potential], in Cell Line, Tumor (PMID 21138464)
- 2-(1-(3-dimethylaminopropyl)-5-methoxyindol-3-yl)-3-(1H-indol-3-yl)maleimide inhibits the reaction [Hydrogen Peroxide results in increased negative regulation of mitochondrion organization], in Neural Stem Cells, Cell Line, Tumor, Mitochondria (PMID 30229906)
- 2-aminoethoxydiphenyl borate inhibits the reaction [Hydrogen Peroxide results in increased negative regulation of mitochondrion organization], in Neural Stem Cells, Cell Line, Tumor, Mitochondria (PMID 30229906)
- acetovanillone inhibits the reaction [Hydrogen Peroxide results in increased negative regulation of mitochondrion organization], in Neural Stem Cells, Cell Line, Tumor, Mitochondria (PMID 30229906)
- Hydrogen Peroxide results in increased negative regulation of mitochondrion organization, in Neural Stem Cells, Cell Line, Tumor, Mitochondria (PMID 30229906)
- N-(oxo-5,6-dihydrophenanthridin-2-yl)-N,N-dimethylacetamide hydrochloride inhibits the reaction [Hydrogen Peroxide results in increased negative regulation of mitochondrion organization], in Neural Stem Cells, Cell Line, Tumor, Mitochondria (PMID 30229906)
- setanaxib inhibits the reaction [Hydrogen Peroxide results in increased negative regulation of mitochondrion organization], in Neural Stem Cells, Cell Line, Tumor, Mitochondria (PMID 30229906)
- Hydrogen Peroxide results in increased negative regulation of mitotic cell cycle, in B-Lymphocytes, Cell Line, Transformed (PMID 29110037)
- Hydrogen Peroxide results in increased negative regulation of mitotic cell cycle, in HeLa Cells (PMID 28343997)
- [Hydrogen Peroxide affects the activity of SOD1 protein] which results in increased negative regulation of oxidoreductase activity, in HeLa Cells (PMID 31162603)
- [[[Chelating Agents binds to Copper] which affects the activity of SOD1 protein] which results in decreased abundance of Hydrogen Peroxide] which results in increased negative regulation of protein localization to nucleus, in HeLa Cells (PMID 31162603)
- [[[[Chelating Agents binds to Copper] which affects the activity of SOD1 protein] which results in decreased abundance of Hydrogen Peroxide] which results in increased negative regulation of protein localization to nucleus] which affects the localization of SOD1 protein, in HeLa Cells (PMID 31162603)
- bergenin inhibits the reaction [Hydrogen Peroxide results in increased negative regulation of superoxide dismutase activity], in Nucleus Pulposus, Cells, Cultured (PMID 34499403)
- [[Chelating Agents binds to Copper] which results in increased negative regulation of superoxide dismutase activity] which results in decreased abundance of Hydrogen Peroxide, in Prostate, Cell Line, Tumor (PMID 30911355)
- [[Chelating Agents binds to Copper] which results in increased negative regulation of superoxide dismutase activity] which results in decreased abundance of Hydrogen Peroxide, in Prostate, Cell Line, Transformed (PMID 30911355)
- Hydrogen Peroxide results in increased negative regulation of superoxide dismutase activity, in Erythrocytes (PMID 22867017)
- Hydrogen Peroxide results in increased negative regulation of superoxide dismutase activity, in Nucleus Pulposus, Cells, Cultured (PMID 34499403)
- Hydrogen Peroxide results in increased negative regulation of superoxide dismutase activity, in Hep G2 Cells (PMID 34655286)
- Hydrogen Peroxide results in increased negative regulation of superoxide dismutase activity, in Granulosa Cells, Cell Line, Tumor (PMID 36114797)
- IGF1 protein promotes the reaction [kurarinone inhibits the reaction [Hydrogen Peroxide results in increased negative regulation of superoxide dismutase activity]], in Granulosa Cells, Cell Line, Tumor (PMID 36114797)
- kukoamine B inhibits the reaction [Hydrogen Peroxide results in increased negative regulation of superoxide dismutase activity], in Neurons, Cell Line, Tumor (PMID 26164594)
- kurarinone inhibits the reaction [Hydrogen Peroxide results in increased negative regulation of superoxide dismutase activity], in Granulosa Cells, Cell Line, Tumor (PMID 36114797)
- PPARG protein promotes the reaction [bergenin inhibits the reaction [Hydrogen Peroxide results in increased negative regulation of superoxide dismutase activity]], in Nucleus Pulposus, Cells, Cultured (PMID 34499403)
- Hydrogen Peroxide results in increased negative regulation of wound healing, in Epithelium, Corneal, Cell Line (PMID 38202631)
- lycium barbarum polysaccharide inhibits the reaction [Hydrogen Peroxide results in increased negative regulation of wound healing], in Epithelium, Corneal, Cell Line (PMID 38202631)
- ATP13A2 protein inhibits the reaction [Hydrogen Peroxide results in increased neuron death], in Cerebral Cortex, Neurons, Cells, Cultured (PMID 25461191)
- Hydrogen Peroxide results in increased nitric oxide biosynthetic process, in Retinal Pigment Epithelium, Cell Line, Transformed (PMID 20361964)
- Hydrogen Peroxide results in increased nitric oxide biosynthetic process, in Neurons, Cell Line, Tumor (PMID 31306736)
- kahweol inhibits the reaction [Hydrogen Peroxide results in increased nitric oxide biosynthetic process], in Neurons, Cell Line, Tumor (PMID 31306736)
- [GYY 4137 results in increased abundance of Hydrogen Sulfide] inhibits the reaction [[Hydrogen Peroxide affects nitric oxide metabolic process] which results in decreased abundance of Nitric Oxide], in Endothelial Cells, Cell Line (PMID 26422756)
- Hydrogen Peroxide affects nitric oxide metabolic process, in Endothelial Cells, Cell Line (PMID 26422756)
- Hydrogen Peroxide affects nitric oxide metabolic process, in Human Umbilical Vein Endothelial Cells (PMID 37648050)
- [Hydrogen Peroxide affects nitric oxide metabolic process] which results in decreased abundance of Nitric Oxide, in Endothelial Cells, Cell Line (PMID 26422756)
- [Hydrogen Peroxide affects nitric oxide metabolic process] which results in decreased abundance of Nitric Oxide, in Human Umbilical Vein Endothelial Cells (PMID 37648050)
- Phosphocreatine inhibits the reaction [[Hydrogen Peroxide affects nitric oxide metabolic process] which results in decreased abundance of Nitric Oxide], in Human Umbilical Vein Endothelial Cells (PMID 37648050)
- Estradiol inhibits the reaction [Hydrogen Peroxide results in decreased nuclear membrane organization], in MCF-7 Cells (PMID 25280774)
- Hydrogen Peroxide results in decreased nuclear membrane organization, in MCF-7 Cells (PMID 25280774)
- Hydrogen Peroxide results in increased oncosis, in Neural Stem Cells, Cell Line, Tumor (PMID 26124276)
- Acetylcysteine inhibits the reaction [Hydrogen Peroxide affects organelle inheritance], in HeLa Cells (PMID 28343997)
- CAT protein affects the reaction [Hydrogen Peroxide affects organelle inheritance], in HeLa Cells (PMID 28343997)
- Hydrogen Peroxide affects organelle inheritance, in HeLa Cells (PMID 28343997)
- Hydrogen Peroxide affects organelle inheritance, in Bone and Bones, Cell Line, Tumor (PMID 28343997)
- Hydrogen Peroxide affects organelle inheritance, in Retinal Pigment Epithelium, Cell Line, Transformed (PMID 28343997)
- Equol inhibits the reaction [Hydrogen Peroxide results in decreased ossification], in Periodontal Ligament, Stem Cells, Cells, Cultured (PMID 39743035)
- Hydrogen Peroxide results in decreased ossification, in Periodontal Ligament, Stem Cells, Cells, Cultured (PMID 39743035)
- Hydrogen Peroxide results in decreased osteoblast differentiation, in Adipose Tissue, Mesenchymal Stem Cells (PMID 26482937)
- naringin inhibits the reaction [Hydrogen Peroxide results in decreased osteoblast differentiation], in Adipose Tissue, Mesenchymal Stem Cells (PMID 26482937)
- Hydrogen Peroxide results in increased oxidative stress-induced premature senescence, in Fibroblasts, Cell Line (PMID 16259763, 18957176)
- Hydrogen Peroxide results in increased oxidative stress-induced premature senescence, in Skin, Fibroblasts, Cells, Cultured (PMID 35759867)
- inotodiol inhibits the reaction [Hydrogen Peroxide results in increased oxidative stress-induced premature senescence], in Skin, Fibroblasts, Cells, Cultured (PMID 35759867)
- Kangen-karyu inhibits the reaction [Hydrogen Peroxide results in increased oxidative stress-induced premature senescence], in Fibroblasts, Cell Line (PMID 16259763, 18957176)
- bergenin inhibits the reaction [Hydrogen Peroxide results in increased peptidase activator activity involved in apoptotic process], in Nucleus Pulposus, Cells, Cultured (PMID 34499403)
- Hydrogen Peroxide results in increased peptidase activator activity involved in apoptotic process, in Nucleus Pulposus, Cells, Cultured (PMID 34499403)
- PPARG protein promotes the reaction [bergenin inhibits the reaction [Hydrogen Peroxide results in increased peptidase activator activity involved in apoptotic process]], in Nucleus Pulposus, Cells, Cultured (PMID 34499403)
- [[Hydrogen Peroxide co-treated with Sodium Nitrite] promotes the reaction [APP protein modified form binds to Heme]] which results in increased peptidyl-tyrosine modification (PMID 25211009)
- [[[Hydrogen Peroxide co-treated with Sodium Nitrite] promotes the reaction [APP protein modified form binds to Heme]] which results in increased peptidyl-tyrosine modification] which results in decreased protein homooligomerization (PMID 25211009)
- [Hydrogen Peroxide promotes the reaction [APP protein modified form binds to Heme]] which results in increased peptidyl-tyrosine modification (PMID 25211009)
- [[Hydrogen Peroxide promotes the reaction [APP protein modified form binds to Heme]] which results in increased peptidyl-tyrosine modification] which results in decreased protein homooligomerization (PMID 25211009)
- BIRC2 protein inhibits the reaction [[SOD1 protein mutant form results in increased susceptibility to Hydrogen Peroxide] which results in increased positive regulation of apoptotic DNA fragmentation], in HEK293 Cells (PMID 27773815)
- BIRC3 protein inhibits the reaction [[SOD1 protein mutant form results in increased susceptibility to Hydrogen Peroxide] which results in increased positive regulation of apoptotic DNA fragmentation], in HEK293 Cells (PMID 27773815)
- Hydrogen Peroxide results in increased positive regulation of apoptotic DNA fragmentation, in Lung, Cell Line, Tumor (PMID 23885834)
- Hydrogen Peroxide results in increased positive regulation of apoptotic DNA fragmentation, in HeLa Cells (PMID 11597122)
- Hydrogen Peroxide results in increased positive regulation of apoptotic DNA fragmentation, in MCF-7 Cells (PMID 11597122)
- [SOD1 protein mutant form results in increased susceptibility to Hydrogen Peroxide] which results in increased positive regulation of apoptotic DNA fragmentation, in HEK293 Cells (PMID 27773815)
- 2''-galloylhyperin inhibits the reaction [Hydrogen Peroxide results in increased positive regulation of apoptotic process], in Hep G2 Cells (PMID 28213291)
- 6,7-dihydroxyflavone inhibits the reaction [Hydrogen Peroxide results in increased positive regulation of apoptotic process], in Embryonic Stem Cells, Neurons (PMID 20133810)
- Acetylcysteine inhibits the reaction [Hydrogen Peroxide results in increased positive regulation of apoptotic process], in Macrophages, Cells, Cultured (PMID 9535218)
- bergenin inhibits the reaction [Hydrogen Peroxide results in increased positive regulation of apoptotic process], in Nucleus Pulposus, Cells, Cultured (PMID 34499403)
- CYFIP2 protein inhibits the reaction [epigallocatechin gallate inhibits the reaction [Hydrogen Peroxide results in increased positive regulation of apoptotic process]], in Eye, Retina, Retinal Pigment Epithelium, Cell Line (PMID 39667565)
- CYFIP2 protein promotes the reaction [Hydrogen Peroxide results in increased positive regulation of apoptotic process], in Eye, Retina, Retinal Pigment Epithelium, Cell Line (PMID 39667565)
- CYP26A1 protein inhibits the reaction [Tretinoin promotes the reaction [Hydrogen Peroxide results in increased positive regulation of apoptotic process]], in HeLa Cells (PMID 15703382)
- epigallocatechin gallate inhibits the reaction [Hydrogen Peroxide results in increased positive regulation of apoptotic process], in Eye, Retina, Retinal Pigment Epithelium, Cell Line (PMID 39667565)
- EUK-172 inhibits the reaction [Hydrogen Peroxide results in increased positive regulation of apoptotic process], in Neuroepithelial Cells, Cell Line, Tumor (PMID 23041154)
- geniposide inhibits the reaction [Hydrogen Peroxide results in increased positive regulation of apoptotic process], in Hepatocytes (PMID 37940031)
- GHRL protein modified form inhibits the reaction [Hydrogen Peroxide results in increased positive regulation of apoptotic process], in Retina, Microvessels, Endothelial Cells, Cells, Cultured (PMID 24486147)
- Hydrogen Peroxide promotes the reaction [Aminoglutethimide results in increased positive regulation of apoptotic process], in HL-60 Cells (PMID 26102013)
- [Hydrogen Peroxide results in increased expression of SOD2 mRNA] which results in increased positive regulation of apoptotic process, in Macrophages, Muscle, Smooth, Vascular (PMID 9535218)
- [Hydrogen Peroxide results in increased expression of SOD2 protein] which results in increased positive regulation of apoptotic process, in Macrophages, Muscle, Smooth, Vascular (PMID 9535218)
- [Hydrogen Peroxide results in increased expression of TP53 mRNA] which results in increased positive regulation of apoptotic process, in Macrophages, Muscle, Smooth, Vascular (PMID 9535218)
- [Hydrogen Peroxide results in increased expression of TP53 protein] which results in increased positive regulation of apoptotic process, in Macrophages, Muscle, Smooth, Vascular (PMID 9535218)
- Hydrogen Peroxide results in increased positive regulation of apoptotic process, in Neuroepithelial Cells, Cell Line, Tumor (PMID 23041154)
- Hydrogen Peroxide results in increased positive regulation of apoptotic process, in Retina, Microvessels, Endothelial Cells, Cells, Cultured (PMID 24486147)
- Hydrogen Peroxide results in increased positive regulation of apoptotic process, in Macrophages, Cells, Cultured (PMID 9535218)
- Hydrogen Peroxide results in increased positive regulation of apoptotic process, in Human Umbilical Vein Endothelial Cells (PMID 24107596)
- Hydrogen Peroxide results in increased positive regulation of apoptotic process, in T-Lymphocytes, Cells, Cultured (PMID 11916964)
- Hydrogen Peroxide results in increased positive regulation of apoptotic process, in Keratinocytes, Cell Line (PMID 26383629)
- Hydrogen Peroxide results in increased positive regulation of apoptotic process, in Hep G2 Cells (PMID 28213291)
- Hydrogen Peroxide results in increased positive regulation of apoptotic process, in Neural Stem Cells, Cell Line, Tumor (PMID 30502331)
- Hydrogen Peroxide results in increased positive regulation of apoptotic process, in Embryonic Stem Cells, Neurons (PMID 20133810)
- Hydrogen Peroxide results in increased positive regulation of apoptotic process, in Endothelial Cells, Tumor Cells, Cultured (PMID 31351048)
- Hydrogen Peroxide results in increased positive regulation of apoptotic process, in Skin, Epithelial Cells, Cell Line, Tumor (PMID 32229109)
- Hydrogen Peroxide results in increased positive regulation of apoptotic process, in Nucleus Pulposus, Cells, Cultured (PMID 34499403)
- Hydrogen Peroxide results in increased positive regulation of apoptotic process, in Granulosa Cells, Cell Line, Tumor (PMID 36114797)
- Hydrogen Peroxide results in increased positive regulation of apoptotic process, in Epithelium, Corneal, Cell Line (PMID 38202631)
- Hydrogen Peroxide results in increased positive regulation of apoptotic process, in Hepatocytes (PMID 37940031)
- Hydrogen Peroxide results in increased positive regulation of apoptotic process, in Eye, Retina, Retinal Pigment Epithelium, Cell Line (PMID 39667565)
- IGF1 protein promotes the reaction [kurarinone inhibits the reaction [Hydrogen Peroxide results in increased positive regulation of apoptotic process]], in Granulosa Cells, Cell Line, Tumor (PMID 36114797)
- kurarinone inhibits the reaction [Hydrogen Peroxide results in increased positive regulation of apoptotic process], in Granulosa Cells, Cell Line, Tumor (PMID 36114797)
- lycium barbarum polysaccharide inhibits the reaction [Hydrogen Peroxide results in increased positive regulation of apoptotic process], in Epithelium, Corneal, Cell Line (PMID 38202631)
- MIR126 mRNA promotes the reaction [Resveratrol inhibits the reaction [Hydrogen Peroxide results in increased positive regulation of apoptotic process]], in Human Umbilical Vein Endothelial Cells (PMID 24107596)
- mono-(2-ethylhexyl)phthalate inhibits the reaction [Hydrogen Peroxide results in increased positive regulation of apoptotic process], in Endothelial Cells, Tumor Cells, Cultured (PMID 31351048)
- PPARG protein promotes the reaction [bergenin inhibits the reaction [Hydrogen Peroxide results in increased positive regulation of apoptotic process]], in Nucleus Pulposus, Cells, Cultured (PMID 34499403)
- Resveratrol inhibits the reaction [Hydrogen Peroxide results in increased positive regulation of apoptotic process], in Human Umbilical Vein Endothelial Cells (PMID 24107596)
- Tretinoin promotes the reaction [Hydrogen Peroxide results in increased positive regulation of apoptotic process], in HeLa Cells (PMID 15703382)
- veliparib inhibits the reaction [Hydrogen Peroxide results in increased positive regulation of apoptotic process], in Keratinocytes, Cell Line (PMID 26383629)
- [4'-hydroxydiclofenac results in increased susceptibility to Hydrogen Peroxide] which results in decreased positive regulation of ATP biosynthetic process, in HL-60 Cells (PMID 28754375)
- [5-hydroxydiclofenac results in increased susceptibility to Hydrogen Peroxide] which results in decreased positive regulation of ATP biosynthetic process, in HL-60 Cells (PMID 28754375)
- [Diclofenac results in increased susceptibility to Hydrogen Peroxide] which results in decreased positive regulation of ATP biosynthetic process, in HL-60 Cells (PMID 28754375)
- [Hydrogen Peroxide results in increased susceptibility to 4'-hydroxydiclofenac] which results in decreased positive regulation of ATP biosynthetic process, in HL-60 Cells (PMID 28754375)
- [Hydrogen Peroxide results in increased susceptibility to 5-hydroxydiclofenac] which results in decreased positive regulation of ATP biosynthetic process, in HL-60 Cells (PMID 28754375)
- [Hydrogen Peroxide results in increased susceptibility to desmethylnaproxen] which results in decreased positive regulation of ATP biosynthetic process, in HL-60 Cells (PMID 28754375)
- [Hydrogen Peroxide results in increased susceptibility to Diclofenac] which results in decreased positive regulation of ATP biosynthetic process, in HL-60 Cells (PMID 28754375)
- [Hydrogen Peroxide results in increased susceptibility to Indomethacin metabolite] which results in decreased positive regulation of ATP biosynthetic process, in HL-60 Cells (PMID 28754375)
- [Hydrogen Peroxide results in increased susceptibility to Naproxen] which results in decreased positive regulation of ATP biosynthetic process, in HL-60 Cells (PMID 28754375)
- Hydrogen Peroxide results in increased positive regulation of ATP metabolic process, in Human Umbilical Vein Endothelial Cells (PMID 18239155)
- [Hydrogen Peroxide results in increased positive regulation of ATP metabolic process] which results in decreased abundance of Adenosine Triphosphate, in Human Umbilical Vein Endothelial Cells (PMID 18239155)
- PARP1 protein promotes the reaction [Hydrogen Peroxide results in increased positive regulation of ATP metabolic process], in Human Umbilical Vein Endothelial Cells (PMID 18239155)
- PARP1 protein promotes the reaction [[Hydrogen Peroxide results in increased positive regulation of ATP metabolic process] which results in decreased abundance of Adenosine Triphosphate], in Human Umbilical Vein Endothelial Cells (PMID 18239155)
- [TRPM2 protein results in increased susceptibility to Hydrogen Peroxide] which results in increased positive regulation of calcium ion import across plasma membrane, in HEK293 Cells (PMID 29658714)
- Flufenamic Acid inhibits the reaction [Hydrogen Peroxide results in increased positive regulation of cation channel activity], in Lens, Crystalline, Epithelial Cells, Cells, Cultured (PMID 28603015)
- Hydrogen Peroxide results in increased positive regulation of cation channel activity, in Lens, Crystalline, Epithelial Cells, Cells, Cultured (PMID 28603015)
- 2-(1-(3-dimethylaminopropyl)-5-methoxyindol-3-yl)-3-(1H-indol-3-yl)maleimide inhibits the reaction [Hydrogen Peroxide results in increased positive regulation of cell death], in Neural Stem Cells, Cell Line, Tumor, Mitochondria (PMID 30229906)
- 2-(4-morpholinyl)-8-phenyl-4H-1-benzopyran-4-one inhibits the reaction [2''-galloylhyperin inhibits the reaction [Hydrogen Peroxide results in increased positive regulation of cell death]], in Hep G2 Cells (PMID 28213291)
- 2-aminoethoxydiphenyl borate inhibits the reaction [Hydrogen Peroxide results in increased positive regulation of cell death], in Neural Stem Cells, Cell Line, Tumor, Mitochondria (PMID 30229906)
- 2-tert-butylhydroquinone inhibits the reaction [Hydrogen Peroxide results in increased positive regulation of cell death], in Hep G2 Cells (PMID 26879219)
- 4-aminobenzhydrazide inhibits the reaction [Hydrogen Peroxide results in increased positive regulation of cell death], in HL-60 Cells (PMID 26102013)
- 4-amylcinnamoylanthranilic acid inhibits the reaction [Hydrogen Peroxide results in increased positive regulation of cell death], in Neural Stem Cells, Cell Line, Tumor, Mitochondria (PMID 30229906)
- [4'-hydroxydiclofenac results in increased susceptibility to Hydrogen Peroxide] which results in increased positive regulation of cell death, in HL-60 Cells (PMID 28754375)
- [5-hydroxydiclofenac results in increased susceptibility to Hydrogen Peroxide] which results in increased positive regulation of cell death, in HL-60 Cells (PMID 28754375)
- [5-hydroxyindomethacin results in increased susceptibility to Hydrogen Peroxide] which results in increased positive regulation of cell death, in HL-60 Cells (PMID 28754375)
- acetovanillone inhibits the reaction [Hydrogen Peroxide results in increased positive regulation of cell death], in Neural Stem Cells, Cell Line, Tumor, Mitochondria (PMID 30229906)
- Acetylcysteine inhibits the reaction [Hydrogen Peroxide results in increased positive regulation of cell death], in Neural Stem Cells, Cell Line, Tumor (PMID 19038359)
- Acetylcysteine inhibits the reaction [Hydrogen Peroxide results in increased positive regulation of cell death], in HaCaT Cells (PMID 38848825)
- Anthocyanins inhibits the reaction [Hydrogen Peroxide results in increased positive regulation of cell death], in Aorta, Endothelial Cells, Cells, Cultured (PMID 31935365)
- Ascorbic Acid inhibits the reaction [Hydrogen Peroxide results in increased positive regulation of cell death], in Human Umbilical Vein Endothelial Cells (PMID 25305479)
- BV6 peptide promotes the reaction [[SOD1 protein mutant form results in increased susceptibility to Hydrogen Peroxide] which results in increased positive regulation of cell death], in HEK293 Cells (PMID 27773815)
- Calcium deficiency inhibits the reaction [Hydrogen Peroxide results in increased positive regulation of cell death], in Neural Stem Cells, Cell Line, Tumor, Mitochondria (PMID 30229906)
- Clioquinol inhibits the reaction [Hydrogen Peroxide results in increased positive regulation of cell death], in Neural Stem Cells, Cell Line, Tumor, Mitochondria (PMID 30229906)
- Decitabine inhibits the reaction [Hydrogen Peroxide results in increased positive regulation of cell death], in Kidney Tubules, Epithelial Cells, Cell Line (PMID 27655674)
